Reaction: 3-methylcatechol + O2 = 2-Hydroxy-6-oxo-hept-2,4-dienoate + H(+)
Mass and charge balanced.

The same reaction in each source database:
- ModelSEED: O2 + 3-Methylcatechol = H+ + 2-Hydroxy-6-oxo-hept-2,4-dienoate
- ModelSEED: O2 + 3-Methylcatechol = H+ + 2-hydroxy-6-oxohepta-2,4-dienoate

Names: 3-Methylcatechol:oxygen 2,3-oxidoreductase(decyclizing); Methylcatechol 2,3-dioxygenase; R04089; catechol 2,3-dioxygenase (m-xylene); RXN-11218.c; catechol 2,3-dioxygenase
EC numbers: 1.13.11.2 (catechol 2,3-dioxygenase)
Source identifiers: ModelSEED rxn02861, ModelSEED rxn21499
MetaNetX MNXR198267
